Organism: Neisseria meningitidis serogroup A / serotype 4A (strain DSM 15465 / Z2491)

Sub-pathway: malonyl-CoA from acetyl-CoA
Step 1 of 1: Acetyl-coenzyme A carboxylase carboxyl transferase subunit alpha, gene accA (NMA1349), UniProt Q9JUF0, EC 2.1.3.15
  N(6)-carboxybiotinyl-L-lysyl-[protein] + acetyl-CoA = N(6)-biotinyl-L-lysyl-[protein] + malonyl-CoA [RHEA:54728]
  Location: Cytoplasm
  Evidence for the pathway: by sequence model

Pathway: malonyl-CoA biosynthesis (lipid metabolism) in Neisseria meningitidis serogroup A / serotype 4A (strain DSM 15465 / Z2491).
